Pathway figure: Gamma-Aminobutyrate (GABA) Regulated Plant Defense: Mechanisms and Opportunities
Paper: γ-Aminobutyrate (GABA) Regulated Plant Defense: Mechanisms and Opportunities. Barry J. Shelp, et al. Plants (Basel). 2021 Sep;10(9):1939. PMC8468876, F2
Candidate Homo sapiens genes, from OCR of the figure and alias matching: OGDH, NADK, TH, CAT

Caption: Abiotic and biotic stress-induced changes in morphological and physiological features are restored or partially restored by increasing endogenous GABA and GABA shunt activity. Depending upon the nature of the abiotic stress, the entry of pyruvate into the tricarboxylic acid cycle via pyruvate dehydrogenase, the catabolism of 2−oxoglutarate and succinate via 2−oxoglutarate dehydrogenase and succinate dehydrogenase, respectively, and activity of cytochrome oxidase in the mitochondrial electron transport chain may be restricted, thereby limiting the generation of molecules associated with energy transfer (NADH, FADH and ATP). These limitations are to some extent overcome by increasing the levels of endogenous GABA, by either GAD overexpression or application of exogenous GABA. The elevated endogenous GABA increases flux through the shunt, which in turn, increases the level and/or entry of succinate into the non−cyclic tricarboxylic acid cycle, mitochondrial electron transport chain, and accordingly, ATP generation. The elevated GABA also modifies the activity of stress-induced pathways involving enzymatic and non−enzymatic antioxidants, N assimilation, secondary products, and phytohormones (NO; ethylene and ABA are not shown) by uncharacterized mechanisms. The activity of phytopathogens is directly inhibited by accumulated GABA. Symbols: X, biochemical reaction potentially inhibited by stress; white filled arrows, increasing or decreasing activity of pathway(s) affected by GABA; black filled arrow, increasing level of metabolite affected by stress. Abbreviations: ALMT, aluminum−activated malate transporter; Cyt Ox, cytochrome oxidase; NADK, NAD kinase; OPPP, oxidative pentose phosphate pathway; PDH, pyruvate dehydrogenase; SAM, S−adenosylmethionine; SDH, succinate dehydrogenase; TCAC, tricarboxylic acid cycle; TH, transhydrogenase; see legend for the remaining abbreviations.
